Caption: The morphine biosynthetic pathway downstream of (S)-N-methylcoclaurine with the results of expression analysis of selected morphine biosynthetic genes, CYP80B3, 4'OMT, SalAT, T6ODM, COR (alleles Cor1-1 and Cor2-1), and CODM by RT-PCR. Actin was used as an experimental control. Presumably, the pathway via oripavine (dotted pathway) does not exist in the P. somniferum Japanese cultivar “Ikkanshu” which we have used in this study [,].
Paper: Genetic and Phenotypic Analyses of a Papaver somniferum T-DNA Insertional Mutant with Altered Alkaloid Composition. Noriaki Kawano, et al. Pharmaceuticals (Basel). 2012 Feb;5(2):133-154. PMC3763633, F8
Pathway figure: The morphine biosynthetic pathway downstream of (S)-N-methylcoclaurine with the results of expression analysis of selected morphine biosynthetic genes, CYP80B3, 4'OMT, SalAT, T6ODM, COR (alleles Cor1-1 and Cor2-1), and CODM by RT-PCR
